SoxR regulon
Polaromonas sp. JS666, RegPrecise 3

Biological process: Superoxide stress response
Effector: Paraquat
Regulator family: MerR
Regulator locus tag: Bpro_1373
Regulog: SoxR - Comamonadaceae
Regulator type: Transcription factor
Regulation mode: activator (repressor)
Size: 2 genes in 2 operons
Method: comparative genomics reconstruction; positions are relative to the first gene's start codon

Regulated operons:
Operon soxR
  Site: ACCTCAAGTAAAGTTGAGGT at -33 (score 6.7)
  soxR (Bpro_1373): Redox-sensitive transcriptional activator, MerR family
Operon PF03992
  Site: ACCTCAACTTTACTTGAGGT at -83 (score 6.7)
  PF03992 (Bpro_1374): Monooxygenase
